N-(2-hydroxyethyl)octadecanamide (cpd35123) in ModelSEED biochemistry

formula C20H41NO2, charge 0, mass 327.549; SMILES CCCCCCCCCCCCCCCCCC(=O)NCCO; InChIKey OTGQIQQTPXJQRG-UHFFFAOYSA-N

Synonyms: N-(2-hydroxyethyl)stearamide; N-(octadecanoyl)ethanolamine; N-(hydroxyethyl)stearamide; N-(otadecanoyl)-ethanolamine; N-octadecanoyl ethanolamine; N-octadecanoylethanolamine; N-stearoylethanolamine; monoethanolamine stearic acid amide

MetaCyc CPD-20400; ChEBI 85299

Formed in:
- H2O + N-octadecanoyl-1,2-di-(9Z-octadecenoyl)-sn-glycero-3-phosphoethanolamine <=> H+ + 1,2-(9Z-octadecenoyl)-sn-glycero-3-phosphate + N-(2-hydroxyethyl)octadecanamide (rxn52106)
- H2O + an N-stearoyl-phosphatidylethanolamine <=> H+ + L-PHOSPHATIDATE + N-(2-hydroxyethyl)octadecanamide (rxn59555)
Consumed in:
- H2O + N-(2-hydroxyethyl)octadecanamide <=> Aminoethanol + ocdca (rxn55402)